MNXR197182: reaction in the MetaNetX namespace

Reaction: (8Z,11Z)-5-(pentadeca- 8,11,14-trien-1-yl)resorcinol-3-methyl ether (MNXM5550) + a reduced flavin (MNXM728238) + O2 (MNXM735438) = an oxidized flavin (MNXM729100) + dihydrosorgoleone (MNXM8546) + H2O (WATER)
Not balanced or not checked.
Compounds:
- (8Z,11Z)-5-(pentadeca- 8,11,14-trien-1-yl)resorcinol-3-methyl ether (MNXM5550; chebi:52681), C22H32O2, charge 0, SMILES C=CC/C=C\C/C=C\CCCCCCCC1=CC(O)=CC(OC)=C1
- a reduced flavin (MNXM728238; chebi:62787), C12H11N4O2*, charge 0, SMILES [*]N1C2=CC(C)=C(C)C=C2NC2=C1NC(=O)NC2=O
- O2 (MNXM735438; chebi:15379), O2, charge 0, SMILES O=O
- an oxidized flavin (MNXM729100; chebi:60531), C12H8N4O2*, charge -1, SMILES [*]N1C2=CC(C)=C(C)C=C2N=C2C(=O)[N-]C(=O)N=C21
- dihydrosorgoleone (MNXM8546; metacycM:CPD-10258), C22H32O3, charge 0, SMILES C=CC/C=C\C/C=C\CCCCCCCC1=C(O)C(O)=CC(OC)=C1
- H2O (WATER; mnx:WATER), H2O, charge 0, SMILES [H]O[H]
EC numbers: 1.14.14

The same reaction in each source database:
- MetaCyc RXN-9620: 5-pentadecatrienyl resorcinol-3-methyl ether + dioxygen + a reduced [NADPH-hemoprotein reductase] => dihydrosorgoleone + H2O + an oxidized [NADPH-hemoprotein reductase]
